EC 2.7.7.48: RNA-directed RNA polymerase (BRENDA) (part 9 of 17)
Reaction: nucleoside triphosphate + RNAn = diphosphate + RNAn+1

Protein in Respiratory syncytial virus: studied in [Tonelli 2009, Fuentes 2010]
Natural substrates and products in Respiratory syncytial virus: the enzyme consists of the phosphoprotein and the large protein, that are both essential for viral synthesis [Fuentes 2010]
Inhibitors (-) in Respiratory syncytial virus: 1-(2,5-difluorophenyl)-3-(2,5-difluorophenyl)triazene [Tonelli 2009]; 1-(2,5-difluorophenyl)-3-(3'-trifluoromethylphenyl)triazene [Tonelli 2009]; 1-(2,5-difluorophenyl)-3-phenyltriazene [Tonelli 2009]; 1-(2,5-difluorophenyl)azopyrrolidine [Tonelli 2009]; 1-(3,4-dichlorophenyl)azopyrrolidine [Tonelli 2009]; 1-(3-bromophenyl)azopiperidine [Tonelli 2009]; 1-(3-bromophenyl)azopyrrolidine [Tonelli 2009]; 1-(3-chloro)-3-phenyltriazene N-methyl [Tonelli 2009]; 1-(3-chlorophenyl)azopiperidine [Tonelli 2009]; 1-(3-chlorophenyl)azopyrrolidine [Tonelli 2009]; 1-(3-nitrophenyl)-3-(3'-nitrophenyl)triazene [Tonelli 2009]; 1-(3-nitrophenyl)-3-methyl-3-phenyltriazene [Tonelli 2009]; 1-(3-nitrophenyl)-3-phenyltriazene [Tonelli 2009]; 1-(3-nitrophenyl)azopiperidine [Tonelli 2009]; 1-(3-nitrophenyl)azopyrrolidine [Tonelli 2009]; 1-(3-trifluoromethylphenyl)azopyrrolidine [Tonelli 2009]; 1-(4-bromophenyl)azopiperidine [Tonelli 2009]; 1-(4-bromophenyl)azopyrrolidine [Tonelli 2009]; 1-(4-chlorophenyl)azopiperidine [Tonelli 2009]; 1-(4-chlorophenyl)azopyrrolidine [Tonelli 2009]; 1-(4-methoxyphenyl)azopyrrolidine [Tonelli 2009]; 1-(4-methylphenyl)-3-methyl-3-phenyltriazene [Tonelli 2009]; 1-(4-nitrophenyl)azopyrrolidine [Tonelli 2009]; 1-methyl-4-(2,5-difluorophenylazo)piperazine [Tonelli 2009]; 1-methyl-4-(phenylazo)piperazine [Tonelli 2009]; 1-phenyl-3-(3'-trifluoromethylphenyl)triazene [Tonelli 2009]; 1-phenyl-3-benzyltriazene [Tonelli 2009]; 1-phenyl-3-methyl-3-benzyltriazene [Tonelli 2009]; 1-phenyl-3-phenyltriazene [Tonelli 2009]; 1-phenyl-azopiperidine [Tonelli 2009]; 1-phenyl-azopyrrolidine [Tonelli 2009]; 1-phenylazo-4-oxopiperidine [Tonelli 2009]; 1-[1-(2,5-difluorophenyl)-3-(3-trifluoromethylphenyl)-triazen-3-yl]-N,N-dimethyl-3-propanamine [Tonelli 2009]; 1-[1-(2,5-difluorophenyl)-3-phenyltriazen-3-yl]-N,N-dimethyl-3-propanamine [Tonelli 2009]; 1-[1-(2,6-difluorophenyl)-3-phenyltriazen-3-yl]-N,N-dimethyl-3-propanamine [Tonelli 2009]; 1-[1-(3-nitrophenyl)-3-phenyltriazen-3-yl]-N,N-dimethyl-3-propanamine [Tonelli 2009]; 2'-C-ethynylcytidine [Tonelli 2009]; 2'-C-methylguanosine [Tonelli 2009]; 2,3-dimethyl-N-{[(1S,9aR)-9a-methyloctahydro-2H-quinolizin-1-yl]methyl}-4-[(E)-phenyldiazenyl]aniline [Tonelli 2009]; 2,3-dimethyl-N-{[(1S,9aR)-9a-methyloctahydro-2H-quinolizin-1-yl]methyl}-4-{(E)-[3-(trifluoromethyl)phenyl]diazenyl}aniline [Tonelli 2009]; 3-(3-nitrophenylazo)cytisine [Tonelli 2009]; 3-(4-chlorophenylazo)cytisine [Tonelli 2009]
Inhibitors (-) in Respiratory syncytial virus: 3-[(1S,9aR)-octahydro-2H-quinolizin-1-ylmethyl]-1-phenyl-3-(trifluoromethylphenyl)triazene [Tonelli 2009]; 4-phenylazo-1-(phenyl)piperazine [Tonelli 2009]; 4-phenylazo-1-(pyrimidin-2'-yl)piperazine [Tonelli 2009]; 4-[(E)-(2,4-difluorophenyl)diazenyl]-N-[[(1S,9aR)-9a-methyloctahydro-2H-quinolizin-1-yl]methyl]-5,6,7,8-tetrahydronaphthalen-1-amine} [Tonelli 2009]; 4-[(E)-(2,5-difluorophenyl)diazenyl]-N-[[(1S,9aR)-9a-methyloctahydro-2H-quinolizin-1-yl]methyl]-5,6,7,8-tetrahydronaphthalen-1-amine} [Tonelli 2009]; 6-azauridine [Tonelli 2009]; acycloguanosine [Tonelli 2009]; Ethyl 4-(phenylazo)-piperazincarboxylate [Tonelli 2009]; RdRp inhibition and antiviral potencies of the inhibitor compounds, overview [Tonelli 2009]; Mycophenolic acid [Tonelli 2009]; N'-[4-(2,5-difluorophenylazo)phenyl]-N,N-dimethylpropane-1,3-diamine [Tonelli 2009]; N'-[4-(2,6-difluorophenylazo)phenyl]-N,N-dimethylpropane-1,3-diamine [Tonelli 2009]; N,N-dimethyl-1-(1,3-diphenyltriazen-3-yl)-3-propanamine [Tonelli 2009]; N,N-dimethyl-1-[1-(4-nitrophenyl)-3-phenyltriazen-3-yl]-3-propanamine [Tonelli 2009]; N,N-dimethyl-1-[1-phenyl-3-(3-trifluoromethylphenyl)triazen-3-yl]-3-propanamine [Tonelli 2009]; N,N-dimethyl-1-[3-phenyl-1-(p-tolyl)triazen-3-yl]-3-propanamine [Tonelli 2009]; N,N-dimethyl-N'-4-(4'-tolylazo)phenylpropane-1,3-diamine [Tonelli 2009]; N,N-dimethyl-N'-[4-(3-nitrophenylazo)phenyl]propane-1,3-diamine [Tonelli 2009]; N,N-dimethyl-N'-[4-(4-nitrophenylazo)phenyl]propane-1,3-diamine [Tonelli 2009]; N-[[(1S,9aR)-9a-methyloctahydro-2H-quinolizin-1-yl]methyl]-4-[(E)-phenyldiazenyl]-5,6,7,8-tetrahydronaphthalen-1-amine} [Tonelli 2009]; N-[[(1S,9aR)-9a-methyloctahydro-2H-quinolizin-1-yl]methyl]-4-[(E)-[3-(trifluoromethyl)phenyl]diazenyl]-5,6,7,8-tetrahydronaphthalen-1-amine} [Tonelli 2009]; ribavirin [Tonelli 2009]; [N,N-dimethyl-N'-(4-phenylazophenyl)]propane-1,3-diamine [Tonelli 2009]
Post-translational modification in Respiratory syncytial virus: phosphoprotein (the enzyme consists of the phosphoprotein and the large protein, phosphorylation of the phosphoprotein at the CKII sites is not required, while phosphorylation by host kinases AKT1 and PLK1 are critical for paramyxovirus RNA synthesis with a regulatory role) [Fuentes 2010]
Subunits in Respiratory syncytial virus: the enzyme consists of the phosphoprotein and the large protein, that are both essential for viral synthesis [Fuentes 2010]
Names used in Respiratory syncytial virus: RDRP [Tonelli 2009]; RNA-dependent RNA-polymerase [Tonelli 2009]; RNA-dependent RNA polymerase [Fuentes 2010]

Protein in Cricetulus griseus: studied in [Tonelli 2009]
Inhibitors (-) in Cricetulus griseus: 1-(2,5-difluorophenyl)-3-(2,5-difluorophenyl)triazene [Tonelli 2009]; 1-(2,5-difluorophenyl)-3-(3'-trifluoromethylphenyl)triazene [Tonelli 2009]; 1-(2,5-difluorophenyl)-3-phenyltriazene [Tonelli 2009]; 1-(2,5-difluorophenyl)azopyrrolidine [Tonelli 2009]; 1-(3,4-dichlorophenyl)azopyrrolidine [Tonelli 2009]; 1-(3-bromophenyl)azopiperidine [Tonelli 2009]; 1-(3-bromophenyl)azopyrrolidine [Tonelli 2009]; 1-(3-chloro)-3-phenyltriazene N-methyl [Tonelli 2009]; 1-(3-chlorophenyl)azopiperidine [Tonelli 2009]; 1-(3-chlorophenyl)azopyrrolidine [Tonelli 2009]; 1-(3-nitrophenyl)-3-(3'-nitrophenyl)triazene [Tonelli 2009]; 1-(3-nitrophenyl)-3-methyl-3-phenyltriazene [Tonelli 2009]; 1-(3-nitrophenyl)-3-phenyltriazene [Tonelli 2009]; 1-(3-nitrophenyl)azopiperidine [Tonelli 2009]; 1-(3-nitrophenyl)azopyrrolidine [Tonelli 2009]; 1-(3-trifluoromethylphenyl)azopyrrolidine [Tonelli 2009]; 1-(4-bromophenyl)azopiperidine [Tonelli 2009]; 1-(4-bromophenyl)azopyrrolidine [Tonelli 2009]; 1-(4-chlorophenyl)azopiperidine [Tonelli 2009]; 1-(4-chlorophenyl)azopyrrolidine [Tonelli 2009]; 1-(4-methoxyphenyl)azopyrrolidine [Tonelli 2009]; 1-(4-methylphenyl)-3-methyl-3-phenyltriazene [Tonelli 2009]; 1-(4-nitrophenyl)azopyrrolidine [Tonelli 2009]; 1-methyl-4-(2,5-difluorophenylazo)piperazine [Tonelli 2009]; 1-methyl-4-(phenylazo)piperazine [Tonelli 2009]; 1-phenyl-3-(3'-trifluoromethylphenyl)triazene [Tonelli 2009]; 1-phenyl-3-benzyltriazene [Tonelli 2009]; 1-phenyl-3-methyl-3-benzyltriazene [Tonelli 2009]; 1-phenyl-3-phenyltriazene [Tonelli 2009]; 1-phenyl-azopiperidine [Tonelli 2009]; 1-phenyl-azopyrrolidine [Tonelli 2009]; 1-phenylazo-4-oxopiperidine [Tonelli 2009]; 1-[1-(2,5-difluorophenyl)-3-(3-trifluoromethylphenyl)-triazen-3-yl]-N,N-dimethyl-3-propanamine [Tonelli 2009]; 1-[1-(2,5-difluorophenyl)-3-phenyltriazen-3-yl]-N,N-dimethyl-3-propanamine [Tonelli 2009]; 1-[1-(2,6-difluorophenyl)-3-phenyltriazen-3-yl]-N,N-dimethyl-3-propanamine [Tonelli 2009]; 1-[1-(3-nitrophenyl)-3-phenyltriazen-3-yl]-N,N-dimethyl-3-propanamine [Tonelli 2009]; 2'-C-ethynylcytidine [Tonelli 2009]; 2'-C-methylguanosine [Tonelli 2009]; 2,3-dimethyl-N-{[(1S,9aR)-9a-methyloctahydro-2H-quinolizin-1-yl]methyl}-4-[(E)-phenyldiazenyl]aniline [Tonelli 2009]; 2,3-dimethyl-N-{[(1S,9aR)-9a-methyloctahydro-2H-quinolizin-1-yl]methyl}-4-{(E)-[3-(trifluoromethyl)phenyl]diazenyl}aniline [Tonelli 2009]; 3-(3-nitrophenylazo)cytisine [Tonelli 2009]; 3-(4-chlorophenylazo)cytisine [Tonelli 2009]; 3-[(1S,9aR)-octahydro-2H-quinolizin-1-ylmethyl]-1-phenyl-3-(trifluoromethylphenyl)triazene [Tonelli 2009]
Inhibitors (-) in Cricetulus griseus: 4-phenylazo-1-(phenyl)piperazine [Tonelli 2009]; 4-phenylazo-1-(pyrimidin-2'-yl)piperazine [Tonelli 2009]; 4-[(E)-(2,4-difluorophenyl)diazenyl]-N-[[(1S,9aR)-9a-methyloctahydro-2H-quinolizin-1-yl]methyl]-5,6,7,8-tetrahydronaphthalen-1-amine} [Tonelli 2009]; 4-[(E)-(2,5-difluorophenyl)diazenyl]-N-[[(1S,9aR)-9a-methyloctahydro-2H-quinolizin-1-yl]methyl]-5,6,7,8-tetrahydronaphthalen-1-amine} [Tonelli 2009]; 6-azauridine [Tonelli 2009]; acycloguanosine [Tonelli 2009]; Ethyl 4-(phenylazo)-piperazincarboxylate [Tonelli 2009]; RdRp inhibition and antiviral potencies of the inhibitor compounds, overview [Tonelli 2009]; Mycophenolic acid [Tonelli 2009]; N'-[4-(2,5-difluorophenylazo)phenyl]-N,N-dimethylpropane-1,3-diamine [Tonelli 2009]; N'-[4-(2,6-difluorophenylazo)phenyl]-N,N-dimethylpropane-1,3-diamine [Tonelli 2009]; N,N-dimethyl-1-(1,3-diphenyltriazen-3-yl)-3-propanamine [Tonelli 2009]; N,N-dimethyl-1-[1-(4-nitrophenyl)-3-phenyltriazen-3-yl]-3-propanamine [Tonelli 2009]; N,N-dimethyl-1-[1-phenyl-3-(3-trifluoromethylphenyl)triazen-3-yl]-3-propanamine [Tonelli 2009]; N,N-dimethyl-1-[3-phenyl-1-(p-tolyl)triazen-3-yl]-3-propanamine [Tonelli 2009]; N,N-dimethyl-N'-4-(4'-tolylazo)phenylpropane-1,3-diamine [Tonelli 2009]; N,N-dimethyl-N'-[4-(3-nitrophenylazo)phenyl]propane-1,3-diamine [Tonelli 2009]; N,N-dimethyl-N'-[4-(4-nitrophenylazo)phenyl]propane-1,3-diamine [Tonelli 2009]; N-[[(1S,9aR)-9a-methyloctahydro-2H-quinolizin-1-yl]methyl]-4-[(E)-phenyldiazenyl]-5,6,7,8-tetrahydronaphthalen-1-amine} [Tonelli 2009]; N-[[(1S,9aR)-9a-methyloctahydro-2H-quinolizin-1-yl]methyl]-4-[(E)-[3-(trifluoromethyl)phenyl]diazenyl]-5,6,7,8-tetrahydronaphthalen-1-amine} [Tonelli 2009]; ribavirin [Tonelli 2009]; [N,N-dimethyl-N'-(4-phenylazophenyl)]propane-1,3-diamine [Tonelli 2009]
Source tissue in Cricetulus griseus: BHK cell [Tonelli 2009]; fibroblast [Tonelli 2009]; kidney [Tonelli 2009]
Names used in Cricetulus griseus: RDRP [Tonelli 2009]; RNA-dependent RNA-polymerase [Tonelli 2009]

Protein in Bos taurus: studied in [Tonelli 2009]
Inhibitors (-) in Bos taurus: 1-(2,5-difluorophenyl)-3-(2,5-difluorophenyl)triazene [Tonelli 2009]; 1-(2,5-difluorophenyl)-3-(3'-trifluoromethylphenyl)triazene [Tonelli 2009]; 1-(2,5-difluorophenyl)-3-phenyltriazene [Tonelli 2009]; 1-(2,5-difluorophenyl)azopyrrolidine [Tonelli 2009]; 1-(3,4-dichlorophenyl)azopyrrolidine [Tonelli 2009]; 1-(3-bromophenyl)azopiperidine [Tonelli 2009]; 1-(3-bromophenyl)azopyrrolidine [Tonelli 2009]; 1-(3-chloro)-3-phenyltriazene N-methyl [Tonelli 2009]; 1-(3-chlorophenyl)azopiperidine [Tonelli 2009]; 1-(3-chlorophenyl)azopyrrolidine [Tonelli 2009]; 1-(3-nitrophenyl)-3-(3'-nitrophenyl)triazene [Tonelli 2009]; 1-(3-nitrophenyl)-3-methyl-3-phenyltriazene [Tonelli 2009]; 1-(3-nitrophenyl)-3-phenyltriazene [Tonelli 2009]; 1-(3-nitrophenyl)azopiperidine [Tonelli 2009]; 1-(3-nitrophenyl)azopyrrolidine [Tonelli 2009]; 1-(3-trifluoromethylphenyl)azopyrrolidine [Tonelli 2009]; 1-(4-bromophenyl)azopiperidine [Tonelli 2009]; 1-(4-bromophenyl)azopyrrolidine [Tonelli 2009]; 1-(4-chlorophenyl)azopiperidine [Tonelli 2009]; 1-(4-chlorophenyl)azopyrrolidine [Tonelli 2009]; 1-(4-methoxyphenyl)azopyrrolidine [Tonelli 2009]; 1-(4-methylphenyl)-3-methyl-3-phenyltriazene [Tonelli 2009]; 1-(4-nitrophenyl)azopyrrolidine [Tonelli 2009]; 1-methyl-4-(2,5-difluorophenylazo)piperazine [Tonelli 2009]; 1-methyl-4-(phenylazo)piperazine [Tonelli 2009]; 1-phenyl-3-(3'-trifluoromethylphenyl)triazene [Tonelli 2009]; 1-phenyl-3-benzyltriazene [Tonelli 2009]; 1-phenyl-3-methyl-3-benzyltriazene [Tonelli 2009]; 1-phenyl-3-phenyltriazene [Tonelli 2009]; 1-phenyl-azopiperidine [Tonelli 2009]; 1-phenyl-azopyrrolidine [Tonelli 2009]; 1-phenylazo-4-oxopiperidine [Tonelli 2009]; 1-[1-(2,5-difluorophenyl)-3-(3-trifluoromethylphenyl)-triazen-3-yl]-N,N-dimethyl-3-propanamine [Tonelli 2009]; 1-[1-(2,5-difluorophenyl)-3-phenyltriazen-3-yl]-N,N-dimethyl-3-propanamine [Tonelli 2009]; 1-[1-(2,6-difluorophenyl)-3-phenyltriazen-3-yl]-N,N-dimethyl-3-propanamine [Tonelli 2009]; 1-[1-(3-nitrophenyl)-3-phenyltriazen-3-yl]-N,N-dimethyl-3-propanamine [Tonelli 2009]; 2'-C-ethynylcytidine [Tonelli 2009]; 2'-C-methylguanosine [Tonelli 2009]; 2,3-dimethyl-N-{[(1S,9aR)-9a-methyloctahydro-2H-quinolizin-1-yl]methyl}-4-[(E)-phenyldiazenyl]aniline [Tonelli 2009]; 2,3-dimethyl-N-{[(1S,9aR)-9a-methyloctahydro-2H-quinolizin-1-yl]methyl}-4-{(E)-[3-(trifluoromethyl)phenyl]diazenyl}aniline [Tonelli 2009]; 3-(3-nitrophenylazo)cytisine [Tonelli 2009]; 3-(4-chlorophenylazo)cytisine [Tonelli 2009]; 3-[(1S,9aR)-octahydro-2H-quinolizin-1-ylmethyl]-1-phenyl-3-(trifluoromethylphenyl)triazene [Tonelli 2009]
Inhibitors (-) in Bos taurus: 4-phenylazo-1-(phenyl)piperazine [Tonelli 2009]; 4-phenylazo-1-(pyrimidin-2'-yl)piperazine [Tonelli 2009]; 4-[(E)-(2,4-difluorophenyl)diazenyl]-N-[[(1S,9aR)-9a-methyloctahydro-2H-quinolizin-1-yl]methyl]-5,6,7,8-tetrahydronaphthalen-1-amine} [Tonelli 2009]; 4-[(E)-(2,5-difluorophenyl)diazenyl]-N-[[(1S,9aR)-9a-methyloctahydro-2H-quinolizin-1-yl]methyl]-5,6,7,8-tetrahydronaphthalen-1-amine} [Tonelli 2009]; 6-azauridine [Tonelli 2009]; acycloguanosine [Tonelli 2009]; Ethyl 4-(phenylazo)-piperazincarboxylate [Tonelli 2009]; RdRp inhibition and antiviral potencies of the inhibitor compounds, overview [Tonelli 2009]; Mycophenolic acid [Tonelli 2009]; N'-[4-(2,5-difluorophenylazo)phenyl]-N,N-dimethylpropane-1,3-diamine [Tonelli 2009]; N'-[4-(2,6-difluorophenylazo)phenyl]-N,N-dimethylpropane-1,3-diamine [Tonelli 2009]; N,N-dimethyl-1-(1,3-diphenyltriazen-3-yl)-3-propanamine [Tonelli 2009]; N,N-dimethyl-1-[1-(4-nitrophenyl)-3-phenyltriazen-3-yl]-3-propanamine [Tonelli 2009]; N,N-dimethyl-1-[1-phenyl-3-(3-trifluoromethylphenyl)triazen-3-yl]-3-propanamine [Tonelli 2009]; N,N-dimethyl-1-[3-phenyl-1-(p-tolyl)triazen-3-yl]-3-propanamine [Tonelli 2009]; N,N-dimethyl-N'-4-(4'-tolylazo)phenylpropane-1,3-diamine [Tonelli 2009]; N,N-dimethyl-N'-[4-(3-nitrophenylazo)phenyl]propane-1,3-diamine [Tonelli 2009]; N,N-dimethyl-N'-[4-(4-nitrophenylazo)phenyl]propane-1,3-diamine [Tonelli 2009]; N-[[(1S,9aR)-9a-methyloctahydro-2H-quinolizin-1-yl]methyl]-4-[(E)-phenyldiazenyl]-5,6,7,8-tetrahydronaphthalen-1-amine} [Tonelli 2009]; N-[[(1S,9aR)-9a-methyloctahydro-2H-quinolizin-1-yl]methyl]-4-[(E)-[3-(trifluoromethyl)phenyl]diazenyl]-5,6,7,8-tetrahydronaphthalen-1-amine} [Tonelli 2009]; ribavirin [Tonelli 2009]; [N,N-dimethyl-N'-(4-phenylazophenyl)]propane-1,3-diamine [Tonelli 2009]
Source tissue in Bos taurus: kidney [Tonelli 2009]; MDBK cell (mock-infected) [Tonelli 2009]
Names used in Bos taurus: RDRP [Tonelli 2009]; RNA-dependent RNA-polymerase [Tonelli 2009]

Protein in Chlorocebus aethiops: studied in [Tonelli 2009]
Inhibitors (-) in Chlorocebus aethiops: 1-(2,5-difluorophenyl)-3-(2,5-difluorophenyl)triazene [Tonelli 2009]; 1-(2,5-difluorophenyl)-3-(3'-trifluoromethylphenyl)triazene [Tonelli 2009]; 1-(2,5-difluorophenyl)-3-phenyltriazene [Tonelli 2009]; 1-(2,5-difluorophenyl)azopyrrolidine [Tonelli 2009]; 1-(3,4-dichlorophenyl)azopyrrolidine [Tonelli 2009]; 1-(3-bromophenyl)azopiperidine [Tonelli 2009]; 1-(3-bromophenyl)azopyrrolidine [Tonelli 2009]; 1-(3-chloro)-3-phenyltriazene N-methyl [Tonelli 2009]; 1-(3-chlorophenyl)azopiperidine [Tonelli 2009]; 1-(3-chlorophenyl)azopyrrolidine [Tonelli 2009]; 1-(3-nitrophenyl)-3-(3'-nitrophenyl)triazene [Tonelli 2009]; 1-(3-nitrophenyl)-3-methyl-3-phenyltriazene [Tonelli 2009]; 1-(3-nitrophenyl)-3-phenyltriazene [Tonelli 2009]; 1-(3-nitrophenyl)azopiperidine [Tonelli 2009]; 1-(3-nitrophenyl)azopyrrolidine [Tonelli 2009]; 1-(3-trifluoromethylphenyl)azopyrrolidine [Tonelli 2009]; 1-(4-bromophenyl)azopiperidine [Tonelli 2009]; 1-(4-bromophenyl)azopyrrolidine [Tonelli 2009]; 1-(4-chlorophenyl)azopiperidine [Tonelli 2009]; 1-(4-chlorophenyl)azopyrrolidine [Tonelli 2009]; 1-(4-methoxyphenyl)azopyrrolidine [Tonelli 2009]; 1-(4-methylphenyl)-3-methyl-3-phenyltriazene [Tonelli 2009]; 1-(4-nitrophenyl)azopyrrolidine [Tonelli 2009]; 1-methyl-4-(2,5-difluorophenylazo)piperazine [Tonelli 2009]; 1-methyl-4-(phenylazo)piperazine [Tonelli 2009]; 1-phenyl-3-(3'-trifluoromethylphenyl)triazene [Tonelli 2009]; 1-phenyl-3-benzyltriazene [Tonelli 2009]; 1-phenyl-3-methyl-3-benzyltriazene [Tonelli 2009]; 1-phenyl-3-phenyltriazene [Tonelli 2009]; 1-phenyl-azopiperidine [Tonelli 2009]; 1-phenyl-azopyrrolidine [Tonelli 2009]; 1-phenylazo-4-oxopiperidine [Tonelli 2009]; 1-[1-(2,5-difluorophenyl)-3-(3-trifluoromethylphenyl)-triazen-3-yl]-N,N-dimethyl-3-propanamine [Tonelli 2009]; 1-[1-(2,5-difluorophenyl)-3-phenyltriazen-3-yl]-N,N-dimethyl-3-propanamine [Tonelli 2009]; 1-[1-(2,6-difluorophenyl)-3-phenyltriazen-3-yl]-N,N-dimethyl-3-propanamine [Tonelli 2009]; 1-[1-(3-nitrophenyl)-3-phenyltriazen-3-yl]-N,N-dimethyl-3-propanamine [Tonelli 2009]; 2'-C-ethynylcytidine [Tonelli 2009]; 2'-C-methylguanosine [Tonelli 2009]; 2,3-dimethyl-N-{[(1S,9aR)-9a-methyloctahydro-2H-quinolizin-1-yl]methyl}-4-[(E)-phenyldiazenyl]aniline [Tonelli 2009]; 2,3-dimethyl-N-{[(1S,9aR)-9a-methyloctahydro-2H-quinolizin-1-yl]methyl}-4-{(E)-[3-(trifluoromethyl)phenyl]diazenyl}aniline [Tonelli 2009]; 3-(3-nitrophenylazo)cytisine [Tonelli 2009]; 3-(4-chlorophenylazo)cytisine [Tonelli 2009]; 3-[(1S,9aR)-octahydro-2H-quinolizin-1-ylmethyl]-1-phenyl-3-(trifluoromethylphenyl)triazene [Tonelli 2009]
Inhibitors (-) in Chlorocebus aethiops: 4-phenylazo-1-(phenyl)piperazine [Tonelli 2009]; 4-phenylazo-1-(pyrimidin-2'-yl)piperazine [Tonelli 2009]; 4-[(E)-(2,4-difluorophenyl)diazenyl]-N-[[(1S,9aR)-9a-methyloctahydro-2H-quinolizin-1-yl]methyl]-5,6,7,8-tetrahydronaphthalen-1-amine} [Tonelli 2009]; 4-[(E)-(2,5-difluorophenyl)diazenyl]-N-[[(1S,9aR)-9a-methyloctahydro-2H-quinolizin-1-yl]methyl]-5,6,7,8-tetrahydronaphthalen-1-amine} [Tonelli 2009]; 6-azauridine [Tonelli 2009]; acycloguanosine [Tonelli 2009]; Ethyl 4-(phenylazo)-piperazincarboxylate [Tonelli 2009]; RdRp inhibition and antiviral potencies of the inhibitor compounds, overview [Tonelli 2009]; Mycophenolic acid [Tonelli 2009]; N'-[4-(2,5-difluorophenylazo)phenyl]-N,N-dimethylpropane-1,3-diamine [Tonelli 2009]; N'-[4-(2,6-difluorophenylazo)phenyl]-N,N-dimethylpropane-1,3-diamine [Tonelli 2009]; N,N-dimethyl-1-(1,3-diphenyltriazen-3-yl)-3-propanamine [Tonelli 2009]; N,N-dimethyl-1-[1-(4-nitrophenyl)-3-phenyltriazen-3-yl]-3-propanamine [Tonelli 2009]; N,N-dimethyl-1-[1-phenyl-3-(3-trifluoromethylphenyl)triazen-3-yl]-3-propanamine [Tonelli 2009]; N,N-dimethyl-1-[3-phenyl-1-(p-tolyl)triazen-3-yl]-3-propanamine [Tonelli 2009]; N,N-dimethyl-N'-4-(4'-tolylazo)phenylpropane-1,3-diamine [Tonelli 2009]; N,N-dimethyl-N'-[4-(3-nitrophenylazo)phenyl]propane-1,3-diamine [Tonelli 2009]; N,N-dimethyl-N'-[4-(4-nitrophenylazo)phenyl]propane-1,3-diamine [Tonelli 2009]; N-[[(1S,9aR)-9a-methyloctahydro-2H-quinolizin-1-yl]methyl]-4-[(E)-phenyldiazenyl]-5,6,7,8-tetrahydronaphthalen-1-amine} [Tonelli 2009]; N-[[(1S,9aR)-9a-methyloctahydro-2H-quinolizin-1-yl]methyl]-4-[(E)-[3-(trifluoromethyl)phenyl]diazenyl]-5,6,7,8-tetrahydronaphthalen-1-amine} [Tonelli 2009]; ribavirin [Tonelli 2009]; [N,N-dimethyl-N'-(4-phenylazophenyl)]propane-1,3-diamine [Tonelli 2009]
Source tissue in Chlorocebus aethiops: kidney [Tonelli 2009]; VERO-76 cell [Tonelli 2009]
Names used in Chlorocebus aethiops: RDRP [Tonelli 2009]; RNA-dependent RNA-polymerase [Tonelli 2009]

Protein in rhinovirus A16: studied in [Hung 2002]; Q82122 [Appleby 2005]
Natural substrates and products in rhinovirus A16: nucleoside triphosphate + RNAn -> diphosphate + RNAn+1 (required for replication of the HRV RNA genome) [Hung 2002]
Substrates and products in rhinovirus A16: ATP + sshRNAn -> diphosphate + sshRNAn+1 [Hung 2002]; CTP + sshRNAn -> diphosphate + sshRNAn+1 [Hung 2002]; GTP + poly(C) -> diphosphate + poly(C)n+1 [Hung 2002]; GTP + poly(C)n -> diphosphate + poly(C)n+1 [Hung 2002]; GTP + sshRNAn -> diphosphate + sshRNAn+1 [Hung 2002]; nucleoside triphosphate + RNAn -> diphosphate + RNAn+1 (in presence of Mg2+ significant activity is observed when poly(A) or poly(C) is used as template and the activity is template and primer-dependent. Poly(G) and poly(U) templates are not efficient substrates. Biotinylated oligoDNA primers appear to work slightly more efficiently than oligoRNA primers. In presence of Mn2+ activity is stimulated 2.5-5.6fold. RNA synthesis using poly(C) as template becomes primer-independent) [Hung 2002]; nucleoside triphosphate + RNAn -> diphosphate + RNAn+1 (RNA polymerase activity on homopolymeric templates poly(A) and poly(C) and heteropolymeric RNA templates primed with either RNA or DNA oligonucleotide primers or self-primed by a copy-back mechanism) [Hung 2002]; UTP + poly(A)n -> diphosphate + poly(A)n+1 [Hung 2002]; UTP + sshRNAn -> diphosphate + sshRNAn+1 [Hung 2002]
Metals and ions in rhinovirus A16: K+ (modest stimulation below 10 mM) [Hung 2002]; Mg2+ (in presence of Mg2+ significant activity is observed when poly(A) or poly(C) is used as template and the activity is template and primer-dependent. Poly(G) and poly(U) templates are not efficient substrates. Biotinylated oligoDNA primers appear to work slightly more efficiently than oligoRNA primers. Divalent cation required, optimal concentration for Mg2+ is 1 mM) [Hung 2002]; Mn2+ (in presence of Mn2+ activity is stimulates by 2.5-5.6fold. RNA synthesis using poly(C) as template becomes primer-independent, about 2.5fold stimulation at 1 mM) [Hung 2002]
Inhibitors (-) in rhinovirus A16: ATP (IC50: 0.0053 mM) [Hung 2002]; CTP (IC50: 0.0015 mM) [Hung 2002]; dATP (IC50 above 0.5 mM) [Hung 2002]; dCTP (IC50: 0.04 mM) [Hung 2002]; ddATP (IC50 above 1 mM) [Hung 2002]; ddCTP (IC50 above 1 mM) [Hung 2002]; ddGTP (IC50: above 0.2 mM) [Hung 2002]; ddTTP (IC50 above 0.5 mM) [Hung 2002]; dGTP (IC50: 0.1 mM) [Hung 2002]; dTTP (IC50 above 0.5 mM) [Hung 2002]; gliotoxin (IC50: 0.15 mM) [Hung 2002]; GTP (IC50: 0.0002 mM) [Hung 2002]; K+ (above 10 mM) [Hung 2002]; Mn2+ (polymerase activity drops sharply at 3 mM) [Hung 2002]; the enzyme is resistant to 0.02 mg/ml rifampicin [Hung 2002]; UTP (IC50: 0.0023 mM) [Hung 2002]; Zn2+ (IC50: 0.0006 mM, suppression of inhibition by dithiothreitol) [Hung 2002]
IC50 in rhinovirus A16: 0.0002 mM for GTP (IC50: 0.0002 mM) [Hung 2002]; 0.0006 mM for Zn2+ (IC50: 0.0006 mM, suppression of inhibition by dithiothreitol) [Hung 2002]; 0.0015 mM for CTP (IC50: 0.0015 mM) [Hung 2002]; 0.0023 mM for UTP (IC50: 0.0023 mM) [Hung 2002]; 0.0053 mM for ATP (IC50: 0.0053 mM) [Hung 2002]; 0.04 mM for dCTP (IC50: 0.04 mM) [Hung 2002]; 0.1 mM for dGTP (IC50: 0.1 mM) [Hung 2002]; 0.15 mM for gliotoxin (IC50: 0.15 mM) [Hung 2002]; 0.2 mM for ddGTP (IC50: above 0.2 mM) [Hung 2002]; 0.5 mM for dATP (IC50 above 0.5 mM) [Hung 2002]; 0.5 mM for dTTP (IC50 above 0.5 mM) [Hung 2002]; 0.5 mM for ddTTP (IC50 above 0.5 mM) [Hung 2002]; 1 mM for ddCTP (IC50 above 1 mM) [Hung 2002]; 1 mM for ddATP (IC50 above 1 mM) [Hung 2002]
KM in rhinovirus A16: 0.00026 mM for CTP (pH 7.0, 30°C, sshRNA as template) [Hung 2002]; 0.001 mM for GTP (pH 7.0, 30°C, sshRNA as template) [Hung 2002]; 0.0021 mM for UTP (pH 7.0, 30°C, sshRNA as template) [Hung 2002]; 0.007 mM for poly(C)n (pH 7.0, 30°C, poly(C) as template) [Hung 2002]; 0.008 mM for ATP (pH 7.0, 30°C, sshRNA as template) [Hung 2002]; 0.012 mM for poly(A)n (pH 7.0, 30°C, poly(A) as template) [Hung 2002]
kcat in rhinovirus A16: 0.000505 s-1 for CTP (pH 7.0, 30°C, sshRNA as template) [Hung 2002]; 0.000617 s-1 for ATP (pH 7.0, 30°C, sshRNA as template) [Hung 2002]; 0.00375 s-1 for GTP (pH 7.0, 30°C, sshRNA as template) [Hung 2002]; 0.00478 s-1 for UTP (pH 7.0, 30°C, sshRNA as template) [Hung 2002]; 0.0211 s-1 for GTP (pH 7.0, 30°C, poly(C) as template) [Hung 2002]; 0.23 s-1 for UTP (pH 7.0, 30°C, poly(A) as template) [Hung 2002]
Variants in rhinovirus A16: the activity of the 6His-tagged enzyme HRV-16 3D polymerase is identical to HRV-16 3D polymerase without the 6His-tag [Hung 2002]
Subunits in rhinovirus A16: x * 54000, SDS-PAGE [Hung 2002]
Molecular weight in rhinovirus A16: 54000 Da (x * 54000, SDS-PAGE) [Hung 2002]
pH optimum in rhinovirus A16: 7.3 (poly(A) as template and biotinylated oligo(dU)15 as the primer) [Hung 2002]
pH range in rhinovirus A16: 6.5-8 (pH 6.5: about 50% of maximal activity, pH 9.0: about 55% of maximal activity, poly(A) as template and biotinylated oligo(dU)15 as the primer) [Hung 2002]
Temperature optimum in rhinovirus A16: 30 °C (poly(A) as template and biotinylated oligo(dU)15 as the primer) [Hung 2002]
Temperature range in rhinovirus A16: 17-37 °C (17°C: about 20% of maximal activity, dramatic drecrease in activity between 32°C and 37°C, 37°C: no activity, poly(A) as template and biotinylated oligo(dU)15 as the primer) [Hung 2002]
Crystal structure in rhinovirus A16: sitting-drop vapour-diffusion method, 2.4 A resolution [Appleby 2005]
Cloning in rhinovirus A16: expression in Escherichia coli [Hung 2002]
Names used in rhinovirus A16: HRV16 3Dpol [Appleby 2005]; RNA-dependent RNA polymerase [Appleby 2005]

Protein in Coxsackievirus B2: studied in [Tonelli 2009]
Inhibitors (-) in Coxsackievirus B2: 1-(2,5-difluorophenyl)-3-(2,5-difluorophenyl)triazene [Tonelli 2009]; 1-(2,5-difluorophenyl)-3-(3'-trifluoromethylphenyl)triazene [Tonelli 2009]; 1-(2,5-difluorophenyl)-3-phenyltriazene [Tonelli 2009]; 1-(2,5-difluorophenyl)azopyrrolidine [Tonelli 2009]; 1-(3,4-dichlorophenyl)azopyrrolidine [Tonelli 2009]; 1-(3-bromophenyl)azopiperidine [Tonelli 2009]; 1-(3-bromophenyl)azopyrrolidine [Tonelli 2009]; 1-(3-chloro)-3-phenyltriazene N-methyl [Tonelli 2009]; 1-(3-chlorophenyl)azopiperidine [Tonelli 2009]; 1-(3-chlorophenyl)azopyrrolidine [Tonelli 2009]; 1-(3-nitrophenyl)-3-(3'-nitrophenyl)triazene [Tonelli 2009]; 1-(3-nitrophenyl)-3-methyl-3-phenyltriazene [Tonelli 2009]; 1-(3-nitrophenyl)-3-phenyltriazene [Tonelli 2009]; 1-(3-nitrophenyl)azopiperidine [Tonelli 2009]; 1-(3-nitrophenyl)azopyrrolidine [Tonelli 2009]; 1-(3-trifluoromethylphenyl)azopyrrolidine [Tonelli 2009]; 1-(4-bromophenyl)azopiperidine [Tonelli 2009]; 1-(4-bromophenyl)azopyrrolidine [Tonelli 2009]; 1-(4-chlorophenyl)azopiperidine [Tonelli 2009]; 1-(4-chlorophenyl)azopyrrolidine [Tonelli 2009]; 1-(4-methoxyphenyl)azopyrrolidine [Tonelli 2009]; 1-(4-methylphenyl)-3-methyl-3-phenyltriazene [Tonelli 2009]; 1-(4-nitrophenyl)azopyrrolidine [Tonelli 2009]; 1-methyl-4-(2,5-difluorophenylazo)piperazine [Tonelli 2009]; 1-methyl-4-(phenylazo)piperazine [Tonelli 2009]; 1-phenyl-3-(3'-trifluoromethylphenyl)triazene [Tonelli 2009]; 1-phenyl-3-benzyltriazene [Tonelli 2009]; 1-phenyl-3-methyl-3-benzyltriazene [Tonelli 2009]; 1-phenyl-3-phenyltriazene [Tonelli 2009]; 1-phenyl-azopiperidine [Tonelli 2009]; 1-phenyl-azopyrrolidine [Tonelli 2009]; 1-phenylazo-4-oxopiperidine [Tonelli 2009]; 1-[1-(2,5-difluorophenyl)-3-(3-trifluoromethylphenyl)-triazen-3-yl]-N,N-dimethyl-3-propanamine [Tonelli 2009]; 1-[1-(2,5-difluorophenyl)-3-phenyltriazen-3-yl]-N,N-dimethyl-3-propanamine [Tonelli 2009]; 1-[1-(2,6-difluorophenyl)-3-phenyltriazen-3-yl]-N,N-dimethyl-3-propanamine [Tonelli 2009]; 1-[1-(3-nitrophenyl)-3-phenyltriazen-3-yl]-N,N-dimethyl-3-propanamine [Tonelli 2009]; 2'-C-ethynylcytidine [Tonelli 2009]; 2'-C-methylguanosine [Tonelli 2009]; 2,3-dimethyl-N-{[(1S,9aR)-9a-methyloctahydro-2H-quinolizin-1-yl]methyl}-4-[(E)-phenyldiazenyl]aniline [Tonelli 2009]; 2,3-dimethyl-N-{[(1S,9aR)-9a-methyloctahydro-2H-quinolizin-1-yl]methyl}-4-{(E)-[3-(trifluoromethyl)phenyl]diazenyl}aniline [Tonelli 2009]; 3-(3-nitrophenylazo)cytisine [Tonelli 2009]; 3-(4-chlorophenylazo)cytisine [Tonelli 2009]; 3-[(1S,9aR)-octahydro-2H-quinolizin-1-ylmethyl]-1-phenyl-3-(trifluoromethylphenyl)triazene [Tonelli 2009]
Inhibitors (-) in Coxsackievirus B2: 4-phenylazo-1-(phenyl)piperazine [Tonelli 2009]; 4-phenylazo-1-(pyrimidin-2'-yl)piperazine [Tonelli 2009]; 4-[(E)-(2,4-difluorophenyl)diazenyl]-N-[[(1S,9aR)-9a-methyloctahydro-2H-quinolizin-1-yl]methyl]-5,6,7,8-tetrahydronaphthalen-1-amine} [Tonelli 2009]; 4-[(E)-(2,5-difluorophenyl)diazenyl]-N-[[(1S,9aR)-9a-methyloctahydro-2H-quinolizin-1-yl]methyl]-5,6,7,8-tetrahydronaphthalen-1-amine} [Tonelli 2009]; 6-azauridine [Tonelli 2009]; acycloguanosine [Tonelli 2009]; Ethyl 4-(phenylazo)-piperazincarboxylate [Tonelli 2009]; RdRp inhibition and antiviral potencies of the inhibitor compounds, overview [Tonelli 2009]; Mycophenolic acid [Tonelli 2009]; N'-[4-(2,5-difluorophenylazo)phenyl]-N,N-dimethylpropane-1,3-diamine [Tonelli 2009]; N'-[4-(2,6-difluorophenylazo)phenyl]-N,N-dimethylpropane-1,3-diamine [Tonelli 2009]; N,N-dimethyl-1-(1,3-diphenyltriazen-3-yl)-3-propanamine [Tonelli 2009]; N,N-dimethyl-1-[1-(4-nitrophenyl)-3-phenyltriazen-3-yl]-3-propanamine [Tonelli 2009]; N,N-dimethyl-1-[1-phenyl-3-(3-trifluoromethylphenyl)triazen-3-yl]-3-propanamine [Tonelli 2009]; N,N-dimethyl-1-[3-phenyl-1-(p-tolyl)triazen-3-yl]-3-propanamine [Tonelli 2009]; N,N-dimethyl-N'-4-(4'-tolylazo)phenylpropane-1,3-diamine [Tonelli 2009]; N,N-dimethyl-N'-[4-(3-nitrophenylazo)phenyl]propane-1,3-diamine [Tonelli 2009]; N,N-dimethyl-N'-[4-(4-nitrophenylazo)phenyl]propane-1,3-diamine [Tonelli 2009]; N-[[(1S,9aR)-9a-methyloctahydro-2H-quinolizin-1-yl]methyl]-4-[(E)-phenyldiazenyl]-5,6,7,8-tetrahydronaphthalen-1-amine} [Tonelli 2009]; N-[[(1S,9aR)-9a-methyloctahydro-2H-quinolizin-1-yl]methyl]-4-[(E)-[3-(trifluoromethyl)phenyl]diazenyl]-5,6,7,8-tetrahydronaphthalen-1-amine} [Tonelli 2009]; ribavirin [Tonelli 2009]; [N,N-dimethyl-N'-(4-phenylazophenyl)]propane-1,3-diamine [Tonelli 2009]
Names used in Coxsackievirus B2: RDRP [Tonelli 2009]; RNA-dependent RNA-polymerase [Tonelli 2009]

Protein in Human alphaherpesvirus 1: i.e. HSV-1 [Tonelli 2009]
Inhibitors (-) in Human alphaherpesvirus 1: 1-(2,5-difluorophenyl)-3-(2,5-difluorophenyl)triazene [Tonelli 2009]; 1-(2,5-difluorophenyl)-3-(3'-trifluoromethylphenyl)triazene [Tonelli 2009]; 1-(2,5-difluorophenyl)-3-phenyltriazene [Tonelli 2009]; 1-(2,5-difluorophenyl)azopyrrolidine [Tonelli 2009]; 1-(3,4-dichlorophenyl)azopyrrolidine [Tonelli 2009]; 1-(3-bromophenyl)azopiperidine [Tonelli 2009]; 1-(3-bromophenyl)azopyrrolidine [Tonelli 2009]; 1-(3-chloro)-3-phenyltriazene N-methyl [Tonelli 2009]; 1-(3-chlorophenyl)azopiperidine [Tonelli 2009]; 1-(3-chlorophenyl)azopyrrolidine [Tonelli 2009]; 1-(3-nitrophenyl)-3-(3'-nitrophenyl)triazene [Tonelli 2009]; 1-(3-nitrophenyl)-3-methyl-3-phenyltriazene [Tonelli 2009]; 1-(3-nitrophenyl)-3-phenyltriazene [Tonelli 2009]; 1-(3-nitrophenyl)azopiperidine [Tonelli 2009]; 1-(3-nitrophenyl)azopyrrolidine [Tonelli 2009]; 1-(3-trifluoromethylphenyl)azopyrrolidine [Tonelli 2009]; 1-(4-bromophenyl)azopiperidine [Tonelli 2009]; 1-(4-bromophenyl)azopyrrolidine [Tonelli 2009]; 1-(4-chlorophenyl)azopiperidine [Tonelli 2009]; 1-(4-chlorophenyl)azopyrrolidine [Tonelli 2009]; 1-(4-methoxyphenyl)azopyrrolidine [Tonelli 2009]; 1-(4-methylphenyl)-3-methyl-3-phenyltriazene [Tonelli 2009]; 1-(4-nitrophenyl)azopyrrolidine [Tonelli 2009]; 1-methyl-4-(2,5-difluorophenylazo)piperazine [Tonelli 2009]; 1-methyl-4-(phenylazo)piperazine [Tonelli 2009]; 1-phenyl-3-(3'-trifluoromethylphenyl)triazene [Tonelli 2009]; 1-phenyl-3-benzyltriazene [Tonelli 2009]; 1-phenyl-3-methyl-3-benzyltriazene [Tonelli 2009]; 1-phenyl-3-phenyltriazene [Tonelli 2009]; 1-phenyl-azopiperidine [Tonelli 2009]; 1-phenyl-azopyrrolidine [Tonelli 2009]; 1-phenylazo-4-oxopiperidine [Tonelli 2009]; 1-[1-(2,5-difluorophenyl)-3-(3-trifluoromethylphenyl)-triazen-3-yl]-N,N-dimethyl-3-propanamine [Tonelli 2009]; 1-[1-(2,5-difluorophenyl)-3-phenyltriazen-3-yl]-N,N-dimethyl-3-propanamine [Tonelli 2009]; 1-[1-(2,6-difluorophenyl)-3-phenyltriazen-3-yl]-N,N-dimethyl-3-propanamine [Tonelli 2009]; 1-[1-(3-nitrophenyl)-3-phenyltriazen-3-yl]-N,N-dimethyl-3-propanamine [Tonelli 2009]; 2'-C-ethynylcytidine [Tonelli 2009]; 2'-C-methylguanosine [Tonelli 2009]; 2,3-dimethyl-N-{[(1S,9aR)-9a-methyloctahydro-2H-quinolizin-1-yl]methyl}-4-[(E)-phenyldiazenyl]aniline [Tonelli 2009]; 2,3-dimethyl-N-{[(1S,9aR)-9a-methyloctahydro-2H-quinolizin-1-yl]methyl}-4-{(E)-[3-(trifluoromethyl)phenyl]diazenyl}aniline [Tonelli 2009]; 3-(3-nitrophenylazo)cytisine [Tonelli 2009]; 3-(4-chlorophenylazo)cytisine [Tonelli 2009]
Inhibitors (-) in Human alphaherpesvirus 1: 3-[(1S,9aR)-octahydro-2H-quinolizin-1-ylmethyl]-1-phenyl-3-(trifluoromethylphenyl)triazene [Tonelli 2009]; 4-phenylazo-1-(phenyl)piperazine [Tonelli 2009]; 4-phenylazo-1-(pyrimidin-2'-yl)piperazine [Tonelli 2009]; 4-[(E)-(2,4-difluorophenyl)diazenyl]-N-[[(1S,9aR)-9a-methyloctahydro-2H-quinolizin-1-yl]methyl]-5,6,7,8-tetrahydronaphthalen-1-amine} [Tonelli 2009]; 4-[(E)-(2,5-difluorophenyl)diazenyl]-N-[[(1S,9aR)-9a-methyloctahydro-2H-quinolizin-1-yl]methyl]-5,6,7,8-tetrahydronaphthalen-1-amine} [Tonelli 2009]; 6-azauridine [Tonelli 2009]; acycloguanosine [Tonelli 2009]; Ethyl 4-(phenylazo)-piperazincarboxylate [Tonelli 2009]; RdRp inhibition and antiviral potencies of the inhibitor compounds, overview [Tonelli 2009]; Mycophenolic acid [Tonelli 2009]; N'-[4-(2,5-difluorophenylazo)phenyl]-N,N-dimethylpropane-1,3-diamine [Tonelli 2009]; N'-[4-(2,6-difluorophenylazo)phenyl]-N,N-dimethylpropane-1,3-diamine [Tonelli 2009]; N,N-dimethyl-1-(1,3-diphenyltriazen-3-yl)-3-propanamine [Tonelli 2009]; N,N-dimethyl-1-[1-(4-nitrophenyl)-3-phenyltriazen-3-yl]-3-propanamine [Tonelli 2009]; N,N-dimethyl-1-[1-phenyl-3-(3-trifluoromethylphenyl)triazen-3-yl]-3-propanamine [Tonelli 2009]; N,N-dimethyl-1-[3-phenyl-1-(p-tolyl)triazen-3-yl]-3-propanamine [Tonelli 2009]; N,N-dimethyl-N'-4-(4'-tolylazo)phenylpropane-1,3-diamine [Tonelli 2009]; N,N-dimethyl-N'-[4-(3-nitrophenylazo)phenyl]propane-1,3-diamine [Tonelli 2009]; N,N-dimethyl-N'-[4-(4-nitrophenylazo)phenyl]propane-1,3-diamine [Tonelli 2009]; N-[[(1S,9aR)-9a-methyloctahydro-2H-quinolizin-1-yl]methyl]-4-[(E)-phenyldiazenyl]-5,6,7,8-tetrahydronaphthalen-1-amine} [Tonelli 2009]; N-[[(1S,9aR)-9a-methyloctahydro-2H-quinolizin-1-yl]methyl]-4-[(E)-[3-(trifluoromethyl)phenyl]diazenyl]-5,6,7,8-tetrahydronaphthalen-1-amine} [Tonelli 2009]; ribavirin [Tonelli 2009]; [N,N-dimethyl-N'-(4-phenylazophenyl)]propane-1,3-diamine [Tonelli 2009]
Names used in Human alphaherpesvirus 1: RDRP [Tonelli 2009]; RNA-dependent RNA-polymerase [Tonelli 2009]

References:
[Hung 2002] Hung, M.; Gibbs, C.S.; Tsiang, M. Biochemical characterization of Rhinovirus RNA-dependent RNA polymerase (2002), Antiviral Res., 56, 99-114.
[Appleby 2005] Appleby, T.C.; Luecke, H.; Shim, J.H.; Wu, J.Z.; Cheney, I.W.; Zhong, W.; Vogeley, L.; Hong, Z.; Yao, N. Crystal structure of complete rhinovirus RNA polymerase suggests front loading of protein primer (2005), J. Virol., 79, 277-288.
[Tonelli 2009] Tonelli, M.; Vazzana, I.; Tasso, B.; Boido, V.; Sparatore, F.; Fermeglia, M.; Paneni, M.S.; Posocco, P.; Pricl, S.; La Colla, P.; Ibba, C.; Secci, B.; Collu, G.; Loddo, R. Antiviral and cytotoxic activities of aminoarylazo compounds and aryltriazene derivatives (2009), Bioorg. Med. Chem., 17, 4425-4440.
[Fuentes 2010] Fuentes, S.M.; Sun, D.; Schmitt, A.P.; He, B. Phosphorylation of paramyxovirus phosphoprotein and its role in viral gene expression (2010), Future Microbiol., 5, 9-13.